Candidate Homo sapiens genes, from OCR of the figure and alias matching: GSR, GPX4, SLC7A11

Caption: The anti-oxidative system inhibits ferroptosis to protect against cardiovascular disease by eliminating oxidative stress. The figure shows the protective effects of the SOD family, catalase, Trx recycles, system Xc–-GSH-GPX4 pathway, FSP1-CoQ10-NAD(P)H pathway, and tocopherol on the elimination of ROS and reducing the conversion to lipid peroxide, such as toxic MDA and 4-HNE. ROS, reactive oxygen species; SOD, superoxide dismutase; FSP, ferroptosis suppressor protein; CoQ, coenzyme Q; GSH, glutathione; GSSG, oxidized glutathione; GSR, glutathione reductase; GPX, glutathione peroxidase; 4-HNE, 4-hydroxynonenal; MDA, malondialdehyde; TPX, thioredoxin peroxidase; Trx red, reduced thioredoxin; Trx ox, oxidized thioredoxin; PUFA, polyunsaturated fatty acid.
Paper: The underlying pathological mechanism of ferroptosis in the development of cardiovascular disease. Li-Li Zhang, et al. Front Cardiovasc Med. 2022;9:964034. PMC9393259, F1
Pathway figure: Underlying pathological mechanism of ferroptosis in the development of cardiovascular disease
